Enzyme: deoxyhypusine monooxygenase
EC 1.14.99.29
Class: Oxidoreductases > Acting on paired donors, with incorporation or reduction of molecular oxygen > Miscellaneous
Systematic name: deoxyhypusine,hydrogen-donor:oxygen oxidoreductase (2-hydroxylating)
Also called: deoxyhypusine hydroxylase; deoxyhypusine dioxygenase

Reaction:
  [eIF5A]-deoxyhypusine + reduced acceptor + O2 = [eIF5A]-hypusine + acceptor + H2O

Reactions in KEGG:
  [eIF5A-precursor]-deoxyhypusine + Reduced acceptor + Oxygen <=> Protein N6-[(R)-4-amino-2-hydroxybutyl]-L-lysine + Acceptor + H2O (R04437)

Substrates:
  [eIF5A]-deoxyhypusine; reduced acceptor; O2

Products:
  [eIF5A]-hypusine; acceptor; H2O

Comment:
  The enzyme catalyses the final step in the formation of the amino acid hypusine in the eukaryotic initiation factor 5A.

Orthologs:
  deoxyhypusine monooxygenase (DOHH, K06072): human DOHH; budding yeast LIA1; Arabidopsis AT3G58180

History:
  EC 1.14.99.29 created 1989

References:
  Abbruzzese A et al. Deoxyhypusine hydroxylase from rat testis. Partial purification and characterization. J Biol Chem 261:3085-9 (1986) PMID:3949761
